Operon: yqeF
Species: Escherichia coli K-12 MG1655
Database: RegulonDB 14.5
Location: 2984411-2985592, reverse strand
Promoter sequences: the transcription start is the capital letter

Genes in order:
1. yqeF (b2844): putative acyltransferase

Transcription units:
- yqeF; activated by CRP-cyclic-AMP. Weak evidence.
